2 reactions in ModelSEED biochemistry, ordered through shared intermediates.

1. NADH + O2 + H+ + Zeaxanthin => H2O + NAD + Caloxanthin
  unnamed reaction, rxn41308
2. NADH + O2 + H+ + Caloxanthin => H2O + NAD + Nostoxanthin
  unnamed reaction, rxn46088

Name of this MetaCyc pathway: nostoxanthin biosynthesis
Classes: C40 Carotenoid Biosynthesis; Tetraterpenoid Biosynthesis; Carotenoid Biosynthesis; Terpenoid Biosynthesis; Secondary Metabolite Biosynthesis